Organism: Homo sapiens
Source: UniProt tissue, tissue

Members (4):
- ERVH48-1, HSD17B11, PAPPA, XKRX

Category: Syncytiotrophoblasts